# Ipp, intracisternal A particle-promoted polypeptide (Rattus norvegicus)

Lipid-related gene in the LIPID MAPS Proteome Database (LMP013159). Gene ID 298439. UniProt D4A1F4.

Alternate names: actin-binding protein IPP; IAP promoted placental;
Map Location: 5q36
Similarity: Contains 1 BTB (POZ) domain
Similarity: Contains 1 BTB (POZ) domain. {ECO:0000256 RuleBase:RU004401}.
Similarity: Contains BTB (POZ) domain
Similarity: Contains BTB (POZ) domain. {ECO:0000256 SAAS:SAAS00150306}.
Similarity: Contains Kelch repeats
Similarity: Contains Kelch repeats. {ECO:0000256 SAAS:SAAS00150304}.